One subsystem of Published model iPP668, a genome-scale metabolic model of an organism that the file does not name: 7 reactions.
The model file names no subsystems; reactions are grouped by the subsystem or pathway that their identifiers have in BiGG, VMH, KEGG or MetaCyc, so a group may be only a fragment of its pathway.

- dtbt + s <-> btn + 2 h in the cytoplasm. Biotin synthase (EC 2.8.1.6), no gene assigned.
- coa + h2o -> 2 h + pan4p + pap in the glyoxysome. CoA hydrolase  peroxisomal (EC 3, 3.6.1.-), no gene assigned.
- 2dhp + h + nadph -> nadp + pant-R in the mitochondria. 2 dehydropantoate 2 reductase  mitochondrial (EC 1.1.1.169), no gene assigned.
- N1sprm + h2o + o2 -> N1aspmd + aproa + h2o2 in the cytoplasm. Poylamine oxidase (EC 1.5.3.16), no gene assigned.
- N1aspmd + h2o + o2 -> aproa + aprut + h2o2 in the cytoplasm. Polyamine oxidase, no gene assigned.
- aproa + h2o + nad -> ala-B + 2 h + nadh in the cytoplasm. Aldehyde dehydrogenase  3 aminopropanal  NAD (EC 1.2.1, 1.2.1.19, 1.2.1.3), no gene assigned.
- h2o + o2 + sprm -> aproa + h2o2 + spmd in the cytoplasm. Poylamine oxidase (EC 1.5.3.16, 1.5.3.17), no gene assigned.

Subsystem: Pantothenate and CoA biosynthesis